Relations of Homo sapiens CREM in PhosphoSitePlus, through Pathway Commons

CREM has its phosphorylation controlled by CDK1 [PMID 11466319, 18220336, 18669648, 19276368, 19664994, 21712546 and 6 more]; MAPK3 [PMID 11466319, 18220336, 18669648, 19276368, 19664994, 21712546 and 4 more].
CREM has its state changed by MAPK3 [PMID 11466319, 18220336, 18669648, 19276368, 19664994, 21712546 and 4 more].